FCGR3A (Fc fragment of IgG, low affinity IIIa, receptor (CD16a))
Signalling relations curated in SPIKE. Organism: Homo sapiens.

- Interacts with: APCS (IP) [PMID 16189514]; LCK (IP) [PMID 16189514]; CD4 (IP) [PMID 16189514]; CD38 (IP) [PMID 16189514]; SHC1 (IP) [PMID 16189514]; FCGR1A (IP) [PMID 16189514]; ZAP70 (IP) [PMID 16189514]